Pathway figure: Restoring sAPPA functions as a potential treatment for Alzheimer’s disease
Paper: Restoring sAPPα functions as a potential treatment for Alzheimer’s disease. Ahsan Habib, et al. J Neurosci Res. ;95(4):973-991. PMC5296245, F2
Automatic matches of the figure's words to Homo sapiens gene names (unchecked): IGF2, LRP1, BACE1, ADAM10

Caption: Membrane-associated APP is processed through non-amyloidogenic or amyloidogenic pathway, resulting in the production of sAPPα (green) and Aβ (red), respectively. Depending on the cellular conditions, these two fragments can exist as monomer, and/or homo/heterodimer. The interaction of sAPPα and LRP1 receptor may induce internalization of Aβ into neuronal cells as an sAPPα/Aβ heterodimer. Additionally, we also hypothesize that LRP1 can transfer this heterodimer across blood-brain-barrier into peripheral circulation, and which then could be phagocytosed by monocytes (Figure 2a). We hypothesize that sAPPα could shuttle Aβ to the endothelial LRP1 at the abluminal side and remove Aβ out the brain to the periphery (Figure 2b). Additionally. SR-A as another possible receptor expressed on microglia cell surface, may also involved in sAPPα-mediated Aβ clearance by microglia (brain) and monocyte (peripheral system) (Figure 2c). The secreted sAPPα (both N- and C- terminal) fragements bind to their neuron membrane receptor P75NTR and initiate neurite outgrowth (Figure 2d). In addition, sAPPα protects neuronal cells by disrupting the dimerization of APP (Figure 2e). Furthermore, sAPPα can triggers expression of neuroprotective genes (IGF-2 and transthyretin) through NF-κB and PI3K/Akt signaling which provides neuronal outgrowth and survival (Figure 2f). sAPPα also reduce tau-pathology by inhibiting GSK3β and BACE1 activity (Figure 2h).
